Relations of Homo sapiens MMAA in Recon X, through Pathway Commons
These relations were computed from reaction records, so a cited paper may support only one of the underlying steps.

MMAA controls consumption of cob(I)alamin [PMID 6313022, 12438653, 14633777]; cobamamide [PMID 6313022, 12438653, 14633777]; triphosphate(5-) [PMID 6313022, 12438653, 14633777].
MMAA controls production of cob(I)alamin [PMID 6313022, 12438653, 14633777]; cobamamide [PMID 6313022, 12438653, 14633777]; triphosphate(5-) [PMID 6313022, 12438653, 14633777].
MMAA controls transport of the chemical cob(II)alamin [PMID 6313022, 12438653, 14633777].